Candidate Homo sapiens genes, from OCR of the figure and alias matching: IRF3, TLR4, CRP, CD14

Caption: Overlap between immune-signaling genes that are associated with pollution and SCZ. Of the immune genes that are associated with SCZ, many are also found to be altered either in humans or animals exposed to pollutants, offering a genetic point of convergence between changes in pollution-mediated inflammatory signaling and SCZ. Inflammatory gene expression, including TLR2, TNF-α, MHC, CRP, TLR4, IRF3, complement pathway, IL-6, IFN-y, CD14, IL-10, TGF-β are altered in SCZ, while TNF-α, TLR4, IL-6, CD14 and IL-1 are altered in SCZ and after exposure to air pollution. These genes are specifically enriched in microglia.
Paper: The Inflamed Brain in Schizophrenia: The Convergence of Genetic and Environmental Risk Factors That Lead to Uncontrolled Neuroinflammation. Ashley L. Comer, et al. Front Cell Neurosci. 2020;14:274. PMC7518314, FIGURE 1
Pathway figure: Overlap between immune-signaling genes that are associated with pollution and SCZ
